Text mining of the figure suggests these Homo sapiens genes: SMAD2, SMAD3, SMAD4, PTEN, PDK1, TNF, TRADD, TRAF2, DOK5
Text mining of the figure suggests these Mus musculus genes: Sh2, Smad2, Smad3, Smad4, Pten, Pdk1, Tnf, Tradd, Traf2, Rip, Dok5, ras

Caption: Possible exosome-mediated signaling pathways in DR. Exosomes are synthesized in various cells. Under physiological or pathological conditions, their carriers may change and participate in the formation of the collective pathological state. They may activate TGF-β, the signaling pathway that mediates the hemodynamics of individuals with PDR. By blocking TGF-β, the activation of the signaling pathway promotes cell proliferation and reduces apoptosis and the inflammatory response. Exosomes (such as miR-141-3p) may also inhibit retinal neovascularization by preventing the activation of the p38/MAPK signaling pathway. Exosomes can also be detected by the PI3K/Akt signaling pathway, which can induce vascular endothelial cell proliferation while preventing cell apoptosis, as well as cell proliferation and migration of the retinal pigment epithelium cell. The stimulation of the signaling system may also aid in the reduction of HG-induced cell proliferation, migration, and angiogenesis. In diabetic rats, the activity of the NF-κB signaling pathway rose dramatically, and inhibiting the NF-κB signaling pathway can reduce inflammation, apoptosis, and oxidative stress.
Paper: Research progress on exosomes/microRNAs in the treatment of diabetic retinopathy. Si-ru Niu, et al. Front Endocrinol (Lausanne). 2022;13:935244. PMC9395612, F2
Pathway figure: Research progress on exosomes/microRNAs in the treatment of diabetic retinopathy
